Organism: Homo sapiens

Causal relations, from stimulus to outcome:
PDPK1 up-regulates the activity of PDPK1 by phosphorylation at Ser241 (SKQARANsFVGTAQY).
  Evidence (PMID 11481331; Homo sapiens): In terms of the modulation of PDK1 activity by reversible phosphorylation, five pS sites have been identified on PDK1 in vivo, but only one of these sites, Ser-241 in the activation loop of PDK1, is essential for activity. It seems likely that PDK1 autophosphorylates itself on this residue.
  Evidence (PMID 10455013; Homo sapiens): Pdk1 is itself phosphorylated in vivo and whether phosphorylation plays a role in regulating its activity/ phosphorylation of ser-241 is essential for the activity of 3-phosphoinositide-dependent protein kinase-1

PDPK1 acts, with unknown effect, on PDPK1 by phosphorylation at Ser410 (GLPQRSGsNIEQYIH), Ser25 (VVLCSCPsPSMVRTQ), Ser396 (SSSSSSHsLSASDTG), Ser393 (MQVSSSSsSHSLSAS).
  Evidence (PMID 10455013; Homo sapiens): 3-phosphoinositide-dependent protein kinase-1 (pdk1) expressed in unstimulated 293 cells was phosphorylated at ser-25, ser-241, ser-393, ser-396 and ser-410 and the level of phosphorylation of each site was unaffected by stimulation with insulin-like growth factor-1. Mutation of ser-241 to ala abolished pdk1 activity, whereas mutation of the other phosphorylation sites individually to ala did not affect pdk1 activity

FOXO3 (Forkhead box protein O3) increases the expression of MYOD1 by transcriptional regulation (indirect).
  Evidence (PMID 18854138; Homo sapiens, myoblast): Our cell-based assays and in vitro studies reveal a tight codependent partnership between foxo3 and pax3/7 to coordinately recruit rna polymerase ii and form a preinitiation complex (pic) to activate myod transcription in myoblasts.

FOXO3 up-regulates the quantity of FOXO3 by transcriptional regulation.
  Evidence (PMID 22848740): We show that FOXO3 binds and activates its own promoter via a positive autoregulatory feedback loop

FOXO3 increases the expression of FBXO32 by transcriptional regulation (indirect).
  Evidence (PMID 15109499; Homo sapiens): Moreover, constitutively active Foxo3 acts on the atrogin-1 promoter to cause atrogin-1 transcription and dramatic atrophy of myotubes and muscle fibers.
  Evidence (PMID 15109499; Mus musculus, C2C12 cell): Constitutively active Foxo3 acts on the atrogin-1 promoter to cause atrogin-1 transcription and dramatic atrophy of myotubes and muscle fibers
  Evidence (PMID 21798082; Homo sapiens, muscle): Foxo factors are required for the transcriptional regulation of the ubiquitin ligases atrogin-1, also called muscle atrophy f-box (mafbx) and muscle ring finger 1 (murf1), leading to the ubiquitylation of myosin and other muscle proteins, and their degradation via the proteasome.

FOXO3 increases the expression of TRIM63 by transcriptional regulation (indirect).
  Evidence (PMID 21798082; Homo sapiens, muscle): Foxo factors are required for the transcriptional regulation of the ubiquitin ligases atrogin-1, also called muscle atrophy f-box (mafbx) and muscle ring finger 1 (murf1), leading to the ubiquitylation of myosin and other muscle proteins, and their degradation via the proteasome.

MYOG (Myogenin) up-regulates MYOG by transcriptional regulation; target in SWI/SNF complex.
  Evidence (PMID 17194702; Homo sapiens): Upon the expression of myogenin, myogenin, mef2d, and brg1 localize to the myogenin promoter to maintain myogenin expression./ Swi/snf chromatin-remodeling activity is required for myogenin expression in differentiated skeletal muscle

MYOG up-regulates Skeletal_muscle_differentiation (phenotype) (indirect).
  Evidence (PMID 28163303; Homo sapiens, skeletal muscle): During early stages of myogenesis, CIITA binds directly to myogenin (MYOG) and inactivates it, preventing MYOG-mediated induction of myogenic genes that are required for muscle differentiation and function
  Evidence (PMID 8288123; Homo sapiens, muscle): The myogenic regulators myod, myogenin, myf5, and mrf4 share -80% amino acid identity within a basic helix-loop--helix (bhlh) motif that mediates dimerization and dna binding. / myogenic bhlh proteins form heterodimers with ubiquitous bhlh proteins, known as e proteins, and activate the transcription of muscle-specific genes by binding to the e-box consensus sequence (canntg) in muscle gene promoters and enancers.

MYOG up-regulates the activity of Skeletal_muscle_differentiation (phenotype) (indirect).
  Evidence (PMID 7532173; skeletal muscle): These results suggest that at least initially, the muscle-forming regions contained cells with myogenic potential, and that this potential is lost in the myogenin mutants as development proceeds.

MYOG increases the expression of MYF6 by transcriptional regulation.
  Evidence (PMID 7739551; skeletal muscle): [...] confirming that myogenin binds to the E1 and E2 E boxes located in close proximity to the MRF4 transcription start site.

MYOG down-regulates the activity of FBXO32 by binding.
  Evidence (PMID 19631210; Chlorocebus aethiops): Myogenin had a MAFbx-recognition motif and interacted with MAFbx. MAFbx activated polyubiquitination of myogenin. The results of this study suggest that MAFbx functions as an F-box protein for ubiquitination of myogenin.

PIK3R1 (Phosphatidylinositol 3-kinase regulatory subunit alpha) up-regulates the activity of PIK3CA by binding.
  Evidence (PMID 14665640; Chlorocebus aethiops, COS cell): Signal transduction pathways triggered by Tie2 have been extensively examined. Tyr-1101of Tie2 directly associates in a phosphotyrosine (pTyr)-dependent manner with the p85 regulatory subunit of phosphatidylinositol (PI) 3-kinase, which in turn activate PI 3-kinase, leading to cell motility and survival

IRS1 (Insulin receptor substrate 1) up-regulates the activity of PIK3R1 by binding.
  Evidence (PMID 21798082; Rattus norvegicus, skeletal muscle): Phosphorylated irs then acts as docking site to recruit and activate phosphatidylinositol-3-kinase (pi3k) which phosphorylates membrane phospholipids, generating phosphoinositide-3,4,5-triphosphate (pip3) from phosphoinositide-4,5-biphosphate (pip2).

IRS1 up-regulates the activity of PIK3CA by binding.
  Evidence (PMID 20966354; Homo sapiens): Irs proteins are capable of both regulating and activating pi3k, depending on the cell of origin.

GSK3B (Glycogen synthase kinase-3 beta) down-regulates NFATC2 by phosphorylation.
  Evidence (PMID 15276472; Homo sapiens): Gsk3 was previously shown to directly phosphorylate the n-terminal regulatory domain of nfatc1, thus antagonizing the action of calcineurin and inhibiting nuclear shuttling of nfat.

GSK3B down-regulates HDAC4 by phosphorylation at Ser302 (APGSGPSsPNNSSGS), Ser298 (ACSSAPGsGPSSPNN).
  Evidence (PMID 21118993; Homo sapiens): The double mutation of serines 298/302 into alanines, but also the sole mutation of serine 302, abolishes hdac4 phosphorylation by gsk3_we have shown that cells lacking gsk3_ are unable to degrade hdac4 after serum starvation

GSK3B destabilizes IRS1 by phosphorylation.
  Evidence (PMID 20466847; Homo sapiens): HG activates GSK3beta, which phosphorylates IRS1 at serine 332, leading to the ubiquitination and proteasome mediated degradation of IRS1.

GSK3B up-regulates the activity of GSK3B by phosphorylation at Tyr216 (RGEPNVSyICSRYYR).
  Evidence (PMID 14570592; Homo sapiens, HEK-293 cell): However, in the present study, we clearly demonstrate that GSK3_ is capable of catalysing the autophosphorylation of Tyr216 in vitro.
  Evidence (PMID 20331603; Homo sapiens): Phosphorylation of the residue Tyrosine in 216 position results in the constitutive activity of GSK-3beta and believed to be important target for signal transduction.

GSK3B destabilizes CyclinD/CDK4 (complex) by phosphorylation; regulator modified by phosphorylation:Ser9.
  Evidence (PMID 23552696; Homo sapiens): Active AKT, a common mediator of cell survival signals induced by radiation through multiple intracellular signaling pathways,11, 12 suppresses apoptosis. AKT positively regulates cyclin D1 expression through inactivation of glycogen synthase kinase 3_ (GSK3_). The AKT-mediated phosphorylation of glycogen synthase kinase 3_ on serine9 decreases its kinase activity for Thr286 of cyclin D1, which inhibits the nuclear export and the cytoplasmic proteasomal degradation of cyclin D1

HDAC4 (Histone deacetylase 4) down-regulates MEF2C by binding.
  Evidence (PMID 10737771; Homo sapiens, muscle): We discovered that mef2 interacts with histone deacetylases (hdacs) 4 and 5, resulting in repression of the transcriptional activity of mef2.

HDAC4 down-regulates MEF2D by binding.
  Evidence (PMID 10737771; Homo sapiens): We discovered that mef2 interacts with histone deacetylases (hdacs) 4 and 5, resulting in repression of the transcriptional activity of mef2.

HDAC4 down-regulates MEF2A by binding.
  Evidence (PMID 10737771; Homo sapiens, muscle): We discovered that mef2 interacts with histone deacetylases (hdacs) 4 and 5, resulting in repression of the transcriptional activity of mef2.

MEF2C (Myocyte-specific enhancer factor 2C) up-regulates the activity of MYOD1 by binding.
  Evidence (PMID 9418854; Homo sapiens): Myod-e protein heterodimers interact with mef2 proteins to synergistically activate myogenesis.

MEF2C up-regulates Skeletal_muscle_differentiation (phenotype) (indirect).
  Evidence (PMID 10082551; Homo sapiens, muscle, skeletal muscle): During embryogenesis, the MEF2 genes are expressed throughout developing skeletal and cardiac muscle lineages, as well as in the nervous system (19, 42, 65, 68).MEF2C is the first member of the family to be expressed in developing muscle cell lineages, with transcripts appearing in precardiac cells by about embryonic day 7.75 and in skeletal muscle precursor cells within the myotome of the developing somites by embryonic day 8.5. Soon thereafter, the other MEF2 genes are expressed in overlapping patterns (19). After birth, the expression of MEF2A, -B, and -Dbecomes ubiquitous, whereas the expression of MEF2C becomes restricted to skeletal muscle, brain, and spleen

MEF2C increases the expression of MYF6 by transcriptional regulation.
  Evidence (PMID 7739551; Mus musculus, C2C12 cell, myoblast): Myogenin and MEF2 function synergistically to activate the MRF4 promoter during myogenesis.

MEF2C increases the expression of MYH2 by transcriptional regulation.
  Evidence (PMID 15728583; Mus musculus, skeletal muscle): Myocyte enhancer factor-2 and serum response factor binding elements regulate fast Myosin heavy chain transcription in vivo. We show that the upstream promoter region of the gene most abundantly expressed in mouse skeletal muscles, IIb MyHC, retains binding activity and transcriptional activation for three positive transcription factors, the serum response factor, Oct-1, and myocyte enhancer factor-2, whereas the other two genes (IIa and IId/x) have nucleotide substitutions in these sites that reduce binding and transcriptional activation

MEF2C increases the expression of MYH1 by transcriptional regulation.
  Evidence (PMID 15728583; Mus musculus): Myocyte enhancer factor-2 and serum response factor binding elements regulate fast Myosin heavy chain transcription in vivo. We show that the upstream promoter region of the gene most abundantly expressed in mouse skeletal muscles, IIb MyHC, retains binding activity and transcriptional activation for three positive transcription factors, the serum response factor, Oct-1, and myocyte enhancer factor-2, whereas the other two genes (IIa and IId/x) have nucleotide substitutions in these sites that reduce binding and transcriptional activation

EP300 (Histone acetyltransferase p300) up-regulates MYOD1 by acetylation; acting in CBP/p300.
  Evidence (PMID 10944526; Homo sapiens, muscle): Our results provide direct evidence that myod acetylation functionally activates the protein and show that both pcaf and cbp/p300 are candidate enzymes for myod acetylation in vivo.

EP300 up-regulates MEF2C by binding; acting in CBP/p300.
  Evidence (PMID 11062529; Homo sapiens): The cofactors grip-1, cbp/p300 and pcaf have hat activity and function as co-activators for mef-2c during myogenesis.
  Evidence (PMID 11796223; Homo sapiens): Once released from associated repressors, MEF2 is bound by the p300 coactivator, which possesses histone acetyltransferase activity. Thus, the net result of CaMK signaling to MEF2 complexes is increased histone acetylation (Ac), which relaxes chromatin and stimulates MEF2 target gene transcription.

EP300 up-regulates the activity of EP300 by acetylation.
  Evidence (PMID 28045112; Homo sapiens, RAW-264.7 cell): Brd3 interacts with both IRF3 and p300, increases p300-mediated acetylation of IRF3, and enhances the association of IRF3 with p300 upon virus infection. Brd3 enhances p300-mediated acetylation of IRF3 Importantly, Brd3 promotes the recruitment of IRF3/p300 complex to the promoter of Ifnb1, and increases the acetylation of histone3/histone4 within the Ifnb1 promoter, leading to the enhancement of type I interferon production.

EP300 up-regulates MEF2D by binding.
  Evidence (PMID 11796223; Homo sapiens): Once released from associated repressors, MEF2 is bound by the p300 coactivator, which possesses histone acetyltransferase activity. Thus, the net result of CaMK signaling to MEF2 complexes is increased histone acetylation (Ac), which relaxes chromatin and stimulates MEF2 target gene transcription.

EP300 up-regulates MEF2A by binding.
  Evidence (PMID 11796223; Homo sapiens): Once released from associated repressors, MEF2 is bound by the p300 coactivator, which possesses histone acetyltransferase activity. Thus, the net result of CaMK signaling to MEF2 complexes is increased histone acetylation (Ac), which relaxes chromatin and stimulates MEF2 target gene transcription.

FOXO1 (Forkhead box protein O1) increases the expression of TRIM63 by transcriptional regulation (indirect).
  Evidence (PMID 21798082; Homo sapiens): Foxo factors are required for the transcriptional regulation of the ubiquitin ligases atrogin-1, also called muscle atrophy f-box (mafbx) and muscle ring finger 1 (murf1), leading to the ubiquitylation of myosin and other muscle proteins, and their degradation via the proteasome.
  Evidence (PMID 18612045; Mus musculus): Transcriptional reporter assays performed in both HepG2 and C2C12 cells demonstrate that the MuRF1 promoter is highly responsive to dexamethasone-activated glucocorticoid receptor (GR) and FoxO1 individually, while co-overexpression of GR and FoxO1 leads to a dramatic synergistic increase in reporter activity

FOXO1 increases the expression of FBXO32 by transcriptional regulation (indirect).
  Evidence (PMID 15109499; Mus musculus, C2C12 cell): The activity of the PI3K/AKT pathway decreases, leading to activation of Foxo transcription factors and atrogin-1 induction. IGF-1 treatment or AKT overexpression inhibits Foxo and atrogin-1 expression.
  Evidence (PMID 21798082; Homo sapiens): Foxo factors are required for the transcriptional regulation of the ubiquitin ligases atrogin-1, also called muscle atrophy f-box (mafbx) and muscle ring finger 1 (murf1), leading to the ubiquitylation of myosin and other muscle proteins, and their degradation via the proteasome.

NFATC2 (Nuclear factor of activated T-cells, cytoplasmic 2) up-regulates MEF2D by binding.
  Evidence (PMID 11796223; Homo sapiens): Upon dephosphorylation by calcineurin, nfatc2, also referred to as nfatp/nfat1, translocates to the nucleus where it directly associates with mef2a and -d. Nfatc2 stimulates mef2-dependent transcription by facilitating recruitment of the p300 coactivator to mef2-response elements.

NFATC2 increases the expression of MYOG by transcriptional regulation (indirect).
  Evidence (PMID 18676376; Homo sapiens): provide a novel transcriptional paradigm for the first steps of myogenesis, where a calcineurin/NFATc3 pathway regulates myogenin induction in cooperation with MyoD during myogenesis.

NFATC2 up-regulates MEF2A by binding.
  Evidence (PMID 11796223; Homo sapiens): Upon dephosphorylation by calcineurin, nfatc2, also referred to as nfatp/nfat1, translocates to the nucleus where it directly associates with mef2a and -d. Nfatc2 stimulates mef2-dependent transcription by facilitating recruitment of the p300 coactivator to mef2-response elements.

MEF2D (Myocyte-specific enhancer factor 2D) increases the expression of MYH2 by transcriptional regulation.
  Evidence (PMID 15728583; Mus musculus, skeletal muscle): Myocyte enhancer factor-2 and serum response factor binding elements regulate fast Myosin heavy chain transcription in vivo. We show that the upstream promoter region of the gene most abundantly expressed in mouse skeletal muscles, IIb MyHC, retains binding activity and transcriptional activation for three positive transcription factors, the serum response factor, Oct-1, and myocyte enhancer factor-2, whereas the other two genes (IIa and IId/x) have nucleotide substitutions in these sites that reduce binding and transcriptional activation

MEF2D increases the expression of MYF6 by transcriptional regulation.
  Evidence (PMID 7739551; Mus musculus, C2C12 cell, myoblast): Myogenin and MEF2 function synergistically to activate the MRF4 promoter during myogenesis.

MEF2D increases the expression of MYH1 by transcriptional regulation.
  Evidence (PMID 15728583; Mus musculus, skeletal muscle): Myocyte enhancer factor-2 and serum response factor binding elements regulate fast Myosin heavy chain transcription in vivo. We show that the upstream promoter region of the gene most abundantly expressed in mouse skeletal muscles, IIb MyHC, retains binding activity and transcriptional activation for three positive transcription factors, the serum response factor, Oct-1, and myocyte enhancer factor-2, whereas the other two genes (IIa and IId/x) have nucleotide substitutions in these sites that reduce binding and transcriptional activation

HDAC5 (Histone deacetylase 5) down-regulates MEF2C by binding.
  Evidence (PMID 11062529; Homo sapiens): The histone deacetylase hdac-5, upon dephosphorylation and translocation to the nucleus, directly inactivates mef2, preventing myogenesis.

HDAC5 down-regulates MEF2D by binding.
  Evidence (PMID 11062529; Homo sapiens): The histone deacetylase hdac-5, upon dephosphorylation and translocation to the nucleus, directly inactivates mef2, preventing myogenesis.

HDAC5 down-regulates MEF2A by binding.
  Evidence (PMID 11062529; Homo sapiens): The histone deacetylase hdac-5, upon dephosphorylation and translocation to the nucleus, directly inactivates mef2, preventing myogenesis.

MYF6 (Myogenic factor 6) up-regulates Skeletal_muscle_differentiation (phenotype) (indirect).
  Evidence (PMID 8288123; Homo sapiens): The myogenic regulators myod, myogenin, myf5, and mrf4 share -80% amino acid identity within a basic helix-loop--helix (bhlh) motif that mediates dimerization and dna binding. / myogenic bhlh proteins form heterodimers with ubiquitous bhlh proteins, known as e proteins, and activate the transcription of muscle-specific genes by binding to the e-box consensus sequence (canntg) in muscle gene promoters and enhancers.

MYF6 up-regulates the activity of Skeletal_muscle_differentiation (phenotype) (indirect).
  Evidence (PMID 7532173; skeletal muscle): Finally, MRF4 may be responsible for the final myogenic events of the fully differentiated myofiber

PIK3CA (Phosphatidylinositol 4,5-bisphosphate 3-kinase catalytic subunit alpha isoform) up-regulates the activity of AKT1 (indirect).
  Evidence (PMID 9346240; Homo sapiens, neuron): Growth factors can promote cell survival by activating the phosphatidylinositide-3'-OH kinase and its downstream target, the serine-threonine kinase Akt
  Evidence (PMID 12167717; Homo sapiens, breast cancer cell): PKB induction requires phosphorylation of two critical residues, threonine 308 in the activation loop and serine 473 near the carboxyl terminus. Membrane localization of PKB was found to be a primary determinant of serine 473 phosphorylation. PI3K activity was equally important for promoting phosphorylation of serine 473,
  Evidence (PMID 16293724; Homo sapiens, colonic cancer cell): We show that PGE2 stimulates colon cancer cell growth through its heterotrimeric guanine nucleotide-binding protein;G protein)-coupled receptor, EP2, by a signaling route that involves the activation of phosphoinositide 3-kinase and the protein kinase Akt
  Evidence (PMID 19573809; Homo sapiens, breast cancer cell): However, here we show through phosphoprotein profiling and functional genomic studies that many PIK3CA mutant cancer cell lines and human breast tumors exhibit only minimal AKT activation and a diminished reliance on AKT for anchorage-independent growth

PIK3CA up-regulates the activity of PIK3R1 by phosphorylation at Ser608 (ENTEDQYsLVEDDED).
  Evidence (PMID 14729945; in vitro): We find that p110 alpha phosphorylates p85 alpha Ser608 in vivo with significant stoichiometry. However, p110 beta is far less efficient at phosphorylating p85 alpha Ser608, identifying a potential difference in the mechanisms by which these two isoforms are regulated. The p85 alpha Ser608 phosphorylation was increased by treatment with insulin, platelet-derived growth factor, and the phosphatase inhibitor okadaic acid. The functional effects of this phosphorylation are highlighted by mutation of Ser608, which results in reduced lipid kinase activity and reduced association of the p110 alpha catalytic subunit with p85 alpha.

PIK3CA down-regulates the activity of IRS1 (indirect).
  Evidence (PMID 11160134; Homo sapiens): Ly294002 or wortmannin were used to determine whether pi 3-kinasedependent pathways mediate ser307 phosphorylation during insulin/igf-1 or TNF-alpha Stimulation. As expected, the pi-3 kinase inhibitors ly294002 or wortmannin inhibited activation of pkb/akt in insulin or igf-1 stimulated 3t3-l1 preadipocytes, but were without effect on erk1/2. these results suggest that elements of the pi 3-kinase cascade mediate insulin/igf-1stimulated phosphorylation of ser307

MEF2A (Myocyte-specific enhancer factor 2A) up-regulates the activity of MYOD1 by binding.
  Evidence (PMID 9418854; Homo sapiens, muscle, skeletal muscle): Myod-e protein heterodimers interact with mef2 proteins to synergistically activate myogenesis.

MEF2A increases the expression of MYH1 by transcriptional regulation.
  Evidence (PMID 15728583; Mus musculus): Myocyte enhancer factor-2 and serum response factor binding elements regulate fast Myosin heavy chain transcription in vivo. We show that the upstream promoter region of the gene most abundantly expressed in mouse skeletal muscles, IIb MyHC, retains binding activity and transcriptional activation for three positive transcription factors, the serum response factor, Oct-1, and myocyte enhancer factor-2, whereas the other two genes (IIa and IId/x) have nucleotide substitutions in these sites that reduce binding and transcriptional activation

MEF2A increases the expression of MYF6 by transcriptional regulation.
  Evidence (PMID 7739551; Mus musculus): Myogenin and MEF2 function synergistically to activate the MRF4 promoter during myogenesis.

MEF2A increases the expression of MYH2 by transcriptional regulation.
  Evidence (PMID 15728583; Mus musculus, skeletal muscle): Myocyte enhancer factor-2 and serum response factor binding elements regulate fast Myosin heavy chain transcription in vivo. We show that the upstream promoter region of the gene most abundantly expressed in mouse skeletal muscles, IIb MyHC, retains binding activity and transcriptional activation for three positive transcription factors, the serum response factor, Oct-1, and myocyte enhancer factor-2, whereas the other two genes (IIa and IId/x) have nucleotide substitutions in these sites that reduce binding and transcriptional activation

FBXO32 (F-box only protein 32) destabilizes MYOD1 by ubiquitination.
  Evidence (PMID 19319192; Homo sapiens, skeletal muscle): Here we present evidence that mafbx targets myod for degradation in several models of skeletal muscle atrophy.

FBXO32 destabilizes MYOD1 by binding.
  Evidence (PMID 19319192; Mus musculus, C2C12 cell): We previously showed that the level of MAFbx protein increased in skeletal muscle during aging and/or food deprivation. Immunoprecipitation of the SCFMAFbx complexes from mouse atrophic muscles exhibited ubiquitination activity by using MyoD as substrate. Food deprivation and oxidative stress–induced atrophy increase polyubiquitination by the SCFMAFbx pathway and degradation of MyoD by the proteasome

TRIM63 (E3 ubiquitin-protein ligase TRIM63) down-regulates the quantity of PPP3CA by ubiquitination.
  Evidence (PMID 24526353; Homo sapiens): First, downregulation of MuRF1 significantly attenuates degradation of CnA in cardiomyocytes in vitro, indicating that endogenous MuRF1 negatively regulates the stability of CnA in a cell-autonomous manner. Furthermore, MuRF1 directly ubiquitinated CnA in vitro. These results suggest that MuRF1 directly polyubiquitinates CnA.

CyclinD/CDK4 (complex: CDK4, CCND1) down-regulates the activity of RB1 by phosphorylation at Ser780 (STRPPTLsPIPHIPR), Thr356 (DSFETQRtPRKSNLD), Ser788 (PIPHIPRsPYKFPSS), Thr826 (LPTPTKMtPRSRILV), Ser795 (SPYKFPSsPLRIPGG), Thr5 (tPRKTAAT).
  Evidence (PMID 23336272; Homo sapiens, breast cancer cell): Cyclin d1 is known to activate cdk4, which then phosphorylates the rb protein, leading to cell cycle progression.
  Evidence (PMID 9139732; in vitro): In summary, we have shown evidence that CDK4-cyclin D1 phosphorylates Thr5, Ser249, Thr252, Thr356, Thr373, Ser788, Ser795, Ser807, Ser811, and Thr826 of pRB.
  Evidence (PMID 9139732; Homo sapiens): We demonstrate that phosphorylation by either cdk2-cyclin a, which phosphorylates t821, or cdk4-cyclin d1, which phosphorylates threonine 826, can disable prb for subsequent binding of an lxcxe protein.

CyclinD/CDK4 (complex) down-regulates MYOD1 by binding.
  Evidence (PMID 21902831; Homo sapiens): In contrast to cdk2, cyclin d/cdk4 blocks myod activity through an as yet unclear mechanism that may involve direct binding. Cyclin d/cdk4 can also block the activity of myogenin and all mef2 isoforms.

CyclinD/CDK4 (complex) down-regulates MYOG by binding.
  Evidence (PMID 21902831; Homo sapiens): In contrast to cdk2, cyclin d/cdk4 blocks myod activity through an as yet unclear mechanism that may involve direct binding. Cyclin d/cdk4 can also block the activity of myogenin and all mef2 isoforms.

CyclinD/CDK4 (complex) destabilizes MEF2D by phosphorylation at Ser98 (KGFNGCDsPEPDGED), Ser110 (GEDSLEQsPLLEDKY).
  Evidence (PMID 25733682; Mus musculus, NIH-3T3 cell): MEF2C and MEF2D interact with the E3 ligase F-box protein SKP2, which mediates their subsequent degradation through the ubiquitin-proteasome system. The cyclin-dependent kinase 4 (CDK4)/cyclin D1 complex phosphorylates MEF2D on serine residues 98 and 110, and phosphorylation of these residues is an important determinant for SKP2 binding.

CyclinD/CDK4 (complex) down-regulates MEF2C by binding.
  Evidence (PMID 21902831; Homo sapiens): In contrast to cdk2, cyclin d/cdk4 blocks myod activity through an as yet unclear mechanism that may involve direct binding. Cyclin d/cdk4 can also block the activity of myogenin and all mef2 isoforms.

CyclinD/CDK4 (complex) down-regulates MEF2D by binding.
  Evidence (PMID 21902831; Homo sapiens): In contrast to cdk2, cyclin d/cdk4 blocks myod activity through an as yet unclear mechanism that may involve direct binding. Cyclin d/cdk4 can also block the activity of myogenin and all mef2 isoforms.

CyclinD/CDK4 (complex) down-regulates MEF2A by binding.
  Evidence (PMID 21902831; Homo sapiens): In contrast to cdk2, cyclin d/cdk4 blocks myod activity through an as yet unclear mechanism that may involve direct binding. Cyclin d/cdk4 can also block the activity of myogenin and all mef2 isoforms.

Genes: AKT1, CAMK4, CAMKK1, CCND1, CCNE2, CDK2, CDK4, EP300, FBXO32, FOXO1, FOXO3, GSK3B, HDAC4, HDAC5, IGF1, IGF1R, IRS1, MEF2A, MEF2C, MEF2D, MYF6, MYH1, MYH2, MYOD1, MYOG, NFATC2, P62158, PDPK1, PIK3CA, PIK3R1, PPP3CA, PPP3CB, PPP3CC, RB1, TRIM63

Pathway: IGF and Myogenesis (part 2 of 2)
SIGNOR pathway: SIGNOR-MyogenesisView